Type II interferon signaling (IFNG)
Bos taurus pathway, WikiPathways WP1017
This pathway was inferred from Homo sapiens pathway WP619 with a 88.0% conversion rate.
Classified as: type II interferon signaling pathway; Jak-Stat signaling pathway

Adapted from Raza et al. (2008). This pathway is initiated by IFNG binding to its receptor and a subsequent phosphorylation cascade involving a number of the JAK and STAT family of proteins. Several transcriptionally active complexes are formed (STAT1 homodimer, ISGF3 complex, STAT1:STAT1:IRF9 complex) and the pathway culminates with the transcriptional activation of target genes. [1]

How the pathway is wired (the order is not curated; it follows the arrows of the diagram):
1. IFNGR1 leads to B
2. B leads to IFNGR1:IFNGR2:JAK1:JAK2 complex
3. IRF2 leads to INFAF
4. IRF2 leads to IL6
5. IRF2 leads to HLA-B (LOC512672)
6. IRF2 leads to INOS (NOS2)
7. IRF2 leads to OR
8. IRF2 leads to HIST2H4
9. IRF2 leads to PSMB9
10. IRF2 leads to GBP1
11. IRF2 leads to TAP1
12. IRF2 leads to CIITA
13. OR leads to P
14. OR leads to &
15. P leads to IRF8
16. IRF8 leads to HLA-B (LOC512672)
17. IRF8 leads to OR
18. IRF8 leads to &
19. IRF8 leads to IFI6
20. OR leads to OAS1Y
21. & leads to OR
22. OR leads to ISG15
23. & leads to IL1B
24. & leads to CYBB
25. IFNGR2 leads to B
26. JAK1 leads to B
27. IRF9 leads to B
28. B leads to 2xSTAT1:IRF9 complex
29. 2xSTAT1:IRF9 complex leads to T
30. T leads to 2xSTAT1:IRF9 complex
31. 2xSTAT1:IRF9 complex leads to OR
32. OR leads to INFAF
33. OR leads to IL6
34. B leads to STAT2:STAT1:IRF9:(ISGF3) complex
35. STAT2:STAT1:IRF9:(ISGF3) complex leads to T
36. T leads to STAT2:STAT1:IRF9:(ISGF3) complex
37. STAT2:STAT1:IRF9:(ISGF3) complex leads to OR
38. STAT2:STAT1:IRF9:(ISGF3) complex leads to EIF2AK2
39. STAT2:STAT1:IRF9:(ISGF3) complex leads to CXCL10
40. STAT2:STAT1:IRF9:(ISGF3) complex leads to IFIT2
41. JAK2 leads to B
42. IFNG leads to O
43. O leads to 2xIFNG complex
44. 2xIFNG complex leads to B
45. B leads to JAK2:IFNGR2:IFNGR1:JAK1:IFNG complex
46. JAK2:IFNGR2:IFNGR1:JAK1:IFNG complex leads to AP
47. AP leads to [P] (IFNGR2:IFNG:JAK1:JAK2:IFNGR1 complex)
48. [P] (IFNGR2:IFNG:JAK1:JAK2:IFNGR1 complex) leads to -P
49. [P] (IFNGR2:IFNG:JAK1:JAK2:IFNGR1 complex) leads to P
50. -P leads to JAK2:IFNGR2:IFNGR1:JAK1:IFNG complex
51. P leads to STAT1
52. STAT1 leads to B
53. STAT1 leads to O
54. B leads to STAT2:STAT1 complex
55. STAT2:STAT1 complex leads to B
56. O leads to 2xSTAT1 complex
57. 2xSTAT1 complex leads to B
58. 2xSTAT1 complex leads to P
59. P leads to [P] (2xSTAT1 complex)
60. [P] (2xSTAT1 complex) leads to T
61. T leads to [P] (2xSTAT1 complex)
62. [P] (2xSTAT1 complex) leads to P
63. P leads to [P] [P] (2xSTAT1 complex)
64. [P] [P] (2xSTAT1 complex) leads to IRF1
65. [P] [P] (2xSTAT1 complex) leads to CXCL9
66. [P] [P] (2xSTAT1 complex) leads to ICAM1
67. STAT2 leads to B
68. IRF8 leads to P
69. SOCS3 leads to OR
70. OR leads to AP
71. SOCS1 leads to OR
72. IRF4 leads to &
73. SPI1 leads to &
74. STAT1 leads to P
75. PTPN11 leads to -P
76. PTP leads to P
77. PRKCD leads to P

Members (35): IFNG, IFNGR1, IFNGR2, JAK1, JAK2, SOCS3, SOCS1, PTPN11, STAT1, STAT2, IRF9, PRKCD, IRF4, SPI1, INFAF, IL6, LOC512672, NOS2, GBP1, PSMB9, TAP1, OAS1Y, CXCL10, CIITA, CYBB, IL1B, IFIT2, EIF2AK2, IFI6, IRF1, ICAM1, CXCL9, ISG15, IRF8, IRF2

Diagram labels: Cytoplasm; Nucleus; Extracellular Space; Plasma Membrane
References:
- Raza S et al. (2008) A logic-based diagram of signalling pathways central to macrophage activation. BMC Syst Biol. PMID 18433497